MFT-2 (cpd47961) in ModelSEED biochemistry

formula C25H35NO13, charge 0, mass 557.55; SMILES CC1(C)C(=O)C(=O)NC1Cc1ccc(O[C@@H]2O[C@H](CO)[C@@H](O[C@@H]3O[C@H](CO)[C@@H](O)[C@H](O)[C@H]3O)[C@H](O)[C@H]2O)cc1; InChIKey XPFWWVAPXWARCE-RDODZAHGSA-N

Synonyms: (beta-D-glucosyl)-(1->4)-(beta-D-glucosyl)-O-mycofactocinone; mycofactocinone-O-(beta-D-glucoside)2

MetaCyc CPD-22888

Formed in:
- UDP-glucose + MFT-1 <=> UDP + H+ + MFT-2 (rxn60102)
Consumed in:
- S-Adenosyl-L-methionine + MFT-2 <=> S-Adenosyl-homocysteine + H+ + MMFT-2 (rxn57154)